OptFlux repository model iYali4: Transport, envelope
Organism: Yarrowia lipolytica CLIB122
21 reactions.

- (1-3)-beta-D-glucan [cell envelope] ⇌ (1-3)-beta-D-glucan [cytoplasm]. (1-3)-beta-D-glucan transport, no gene assigned.
- choline_C5H14NO [cell envelope] ⇌ choline_C5H14NO [cytoplasm]. choline transport, no gene assigned.
- ergosterol_C28H44O [cytoplasm] ⇌ ergosterol_C28H44O [cell envelope]. ergosterol transport, no gene assigned.
- zymosterol_C27H44O [cell envelope] ⇌ zymosterol_C27H44O [cytoplasm]. zymosterol transport, no gene assigned.
- ATP_C10H16N5O13P3 [cytoplasm] ⇌ ATP_C10H16N5O13P3 [cell envelope]. ATP transport, cytoplasm-cell envelope, no gene assigned.
- ADP_C10H15N5O10P2 [cytoplasm] ⇌ ADP_C10H15N5O10P2 [cell envelope]. ADP transport, cytoplasm-cell envelope, no gene assigned.
- H+_p+1 [cytoplasm] ⇌ H+_p+1 [cell envelope]. H+ transport, cytoplasm-cell envelope, no gene assigned.
- H2O_H2O [cytoplasm] ⇌ H2O_H2O [cell envelope]. H2O transport, cytoplasm-cell envelope, no gene assigned.
- phosphate_H3O4P [cytoplasm] ⇌ phosphate_H3O4P [cell envelope]. phosphate transport, cytoplasm-cell envelope, no gene assigned.
- sn-glycero-3-phosphocholine_C8H21NO6P [cell envelope] ⇌ sn-glycero-3-phosphocholine_C8H21NO6P [cytoplasm]. sn-glycero-3-phosphocholine transport, cell envelope-cytoplasm, no gene assigned.
- 1-(sn-glycero-3-phospho)-1D-myo-inositol_C9H18O11P [cell envelope] ⇌ 1-(sn-glycero-3-phospho)-1D-myo-inositol_C9H18O11P [cytoplasm]. 1-(sn-glycero-3-phospho)-1D-myo-inositol transport, cell envelope-cytoplasm, no gene assigned.
- palmitate_C16H32O2 [cell envelope] ⇌ palmitate_C16H32O2 [cytoplasm]. palmitate transport, cell envelope-cytoplasm, no gene assigned.
- palmitoleate_C16H30O2 [cell envelope] ⇌ palmitoleate_C16H30O2 [cytoplasm]. palmitoleate transport, cell envelope-cytoplasm, no gene assigned.
- stearate_C18H36O2 [cell envelope] ⇌ stearate_C18H36O2 [cytoplasm]. stearate transport, cell envelope-cytoplasm, no gene assigned.
- oleate_C18H34O2 [cell envelope] ⇌ oleate_C18H34O2 [cytoplasm]. oleate transport, cell envelope-cytoplasm, no gene assigned.
- icosanoyl-CoA [cell envelope] ⇌ icosanoyl-CoA [cytoplasm]. icosanoyl-CoA transport, cell envelope-cytoplasm, no gene assigned.
- docosanoyl-CoA_C43H78N7O17P3S [cell envelope] ⇌ docosanoyl-CoA_C43H78N7O17P3S [cytoplasm]. docosanoyl-CoA transport, cell envelope-cytoplasm, no gene assigned.
- tetracosanoyl-CoA_C45H82N7O17P3S [cell envelope] ⇌ tetracosanoyl-CoA_C45H82N7O17P3S [cytoplasm]. tetracosanoyl-CoA transport, cell envelope-cytoplasm, no gene assigned.
- hexacosanoyl-CoA_C47H86N7O17P3S [cell envelope] ⇌ hexacosanoyl-CoA_C47H86N7O17P3S [cytoplasm]. hexacosanoyl-CoA transport, cell envelope-cytoplasm, no gene assigned.
- 1-phosphatidyl-1D-myo-inositol 4,5-bisphosphate [cell envelope] ⇌ 1-phosphatidyl-1D-myo-inositol 4,5-bisphosphate [cytoplasm]. 1-phosphatidyl-1D-myo-inositol 4,5-bisphosphate transport, cell envelope-cytoplasm, no gene assigned.
- 1-phosphatidyl-1D-myo-inositol 4-phosphate [cell envelope] ⇌ 1-phosphatidyl-1D-myo-inositol 4-phosphate [cytoplasm]. 1-phosphatidyl-1D-myo-inositol 4-phosphate transport, cell envelope-cytoplasm, no gene assigned.